Pathway: pectin degradation
Organism: Caulobacter vibrioides (strain NA1000 / CB15N) (Caulobacter crescentus)

Class: Glycan metabolism

Sub-pathway: 2-dehydro-3-deoxy-D-gluconate from pectin
Step 4 of 5: 4-deoxy-L-threo-5-hexosulose-uronate ketol-isomerase, gene kduI (CCNA_01558), UniProt B8H5V5, EC 5.3.1.17
  5-dehydro-4-deoxy-D-glucuronate = 3-deoxy-D-glycero-2,5-hexodiulosonate [RHEA:23896]
  Cofactors: Zn(2+)
  Evidence for the pathway: by sequence model
